Candidate Homo sapiens genes, from OCR of the figure and alias matching: SMAD2, SMAD3, RHOA, SMAD4, ATF2, CSRP2

Caption: Schematic model of TGFβ signaling pathways for CRP2 induction in VSMCs. Upon TGFβ stimulation, two signaling axes are activated: the canonical TβRI-dependent Smad2/3 pathway and the non-canonical ATF2 pathway. In the canonical pathway, activated Smad2/3 form a complex with Smad4, translocates into the nucleus, and binds to SBE site at −445 of the Csrp2 promoter. In the non-canonical pathway, following TβRII binding of TGFβ, TβRII (without the requirement of TβRII’s cytoplasmic kinase domain) activates Src family kinase (SFK), which in turn activates RhoA. Enhanced RhoA activation leads to ROCK activation and increased JNK phosphorylation, resulting in enhanced ATF2 phosphorylation. Activated ATF2 dimer binds to CRE site at −461. The two signaling pathways (ATF2 and Smad) converge on the CRE and SBE sites of the Csrp2 promoter to cooperatively control CRP2 induction in VSMCs, which represents a previously unrecognized mechanism of VSMC gene induction by TGFβ.
Paper: Divergent signaling pathways cooperatively regulate TGFβ induction of cysteine-rich protein 2 in vascular smooth muscle cells. Meng-Ling Wu, et al. Cell Commun Signal. 2014;12:22-22. PMC3973006, Figure 8
Pathway figure: Schematic model of TGFB signaling pathways for CRP2 induction in VSMCs
